Reaction: formaldehyde (MNXM1364673) + CO2 (MNXM13) + succinate (MNXM25) + Protein lysine (MNXM729237) = 2-oxoglutarate (MNXM1368744) + O2 (MNXM735438) + Protein N6-methyl-L-lysine (MNXM741640)
Mass and charge balanced.

The same reaction in each source database:
- ModelSEED: O2 + 2-Oxoglutarate + Protein N6-methyl-L-lysine = CO2 + Succinate + Formaldehyde + Protein lysine

Names: protein-N6-methyl-L-lysine,2-oxoglutarate:oxygen oxidoreductase; R09511; [histone H3]-dimethyl-L-lysine(36) demethylase
EC numbers: 1.14.11.27 ([histone H3]-dimethyl-L-lysine(36) demethylase)
Source identifiers: ModelSEED rxn16353
MetaNetX MNXR173740
